Pathway: Purine metabolism
Organism: Acinetobacter baumannii (strain ACICU)

Class: Purine metabolism

Member: Nucleoside diphosphate kinase, gene ndk (ACICU_00507), UniProt B2I3E1, EC 2.7.4.6
  dZDP + ATP = dZTP + ADP [RHEA:67644]
  a 2'-deoxyribonucleoside 5'-diphosphate + ATP = a 2'-deoxyribonucleoside 5'-triphosphate + ADP [RHEA:44640]
  a ribonucleoside 5'-diphosphate + ATP = a ribonucleoside 5'-triphosphate + ADP [RHEA:18113]
  Cofactors: Mg(2+)
  Location: Cytoplasm
  Function: Major role in the synthesis of nucleoside triphosphates other than ATP. The ATP gamma phosphate is transferred to the NDP beta phosphate via a ping-pong mechanism, using a phosphorylated active-site intermediate.
  Function: (Microbial infection) Catalyzes the phosphorylation of dZDP to dZTP, when the bacterium is infected by a phage that produces the substrate for the synthesis of dZTP (2- amino-2'-deoxyadenosine 5'-triphosphate), which is then used by the phage as a DNA polymerase substrate.
  Evidence for the pathway: by similarity
